Reaction: 1,2-Diacyl-sn-glycerol(18:2(9Z,12Z)/16:0) + Phosphatidylcholine(16:1(9Z)/16:1(9Z)) = 1-16:1(9Z)-2-lysophosphatidylcholine + Triacylglycerol (18:2(9Z,12Z)/16:0/16:1(9Z))
Not balanced or not checked.

The same reaction in each source database:
- BiGG: 1-16:1(9Z)-2-lysophosphatidylcholine + Triacylglycerol (18:2(9Z,12Z)/16:0/16:1(9Z)) = Phosphatidylcholine(16:1(9Z)/16:1(9Z)) + 1,2-Diacyl-sn-glycerol(18:2(9Z,12Z)/16:0)

Names: Phospholipid: diacylglycerol acyltransferase (18:2(9Z,12Z)/16:0/16:1(9Z))

Source identifiers: BiGG PLDAGAT_LNA_PALM_HDE_PC_3_c
MetaNetX MNXR161566
